Reaction: 2-aminoprop-2-enoate (MNXM734499) + an S-alkylsulfenate (MNXM737192) = an S-alkyl-L-cysteine S-oxide (MNXM741359)
Not balanced or not checked.

The same reaction in each source database:
- MetaCyc: an S-alkyl-L-cysteine S-oxide => an S-alkylsulfenate + 2-aminoprop-2-enoate
- ModelSEED: S-Alkyl-L-Cysteine-S-Oxides = Dehydroalanine + Alkyl-Sulfenates

Names: alliinase; ALLIIN-LYASE-RXN.c; L-cysteine sulfoxide lyase; S-alkyl-L-cysteine S-oxide alkyl-sulfenate-lyase (2-aminoacrylate-forming); S-alkyl-L-cysteine sulfoxide lyase; S-alkylcysteine sulfoxide lyase; alkylcysteine sulfoxide lyase; alliin alkyl-sulfenate-lyase; alliin lyase; cysteine sulfoxide lyase
EC numbers: 4.4.1.4 (alliin lyase)
Source identifiers: MetaCyc ALLIIN-LYASE-RXN, ModelSEED rxn19143
MetaNetX MNXR148447
